Curated chemical-gene interactions, Comparative Toxicogenomics Database
Organism: Mus musculus

Effects on cell and tissue processes:
- the compound promotes the reaction [INS protein results in increased establishment of protein localization to plasma membrane], in 3T3-L1 Cells (PMID 30591588)
- the compound promotes the reaction [[INS protein results in increased establishment of protein localization to plasma membrane] which affects the localization of SLC2A4 protein], in 3T3-L1 Cells (PMID 30591588)

Compound: Anastrozole (MeSH D000077384)
